The Bad, the Good, and the Ugly about Oxidative Stress.
The Bad, the Good, and the Ugly about Oxidative Stress. Marlene Jimenez-Del-Rio, et al. Oxid Med Cell Longev. 2012;2012:163913. PMC3350994, Figure 2

Proposed model of minimal completeness of cell death signaling induced by oxidative stress as a mechanistic explanation of neuronal and cancer cell demise.The neurotoxins Aβ[25–35], dopamine (DA) and its related neurotoxins (6OHDA, 5,6- and 5,7-DHT), paraquat (PQ), and rotenone (ROT) trigger a cell death subroutine in lymphocytes, a well-established model of AD and PD. This mechanism is characterized by O2·−/H2O2 generation (step 1, numbers in red), activation of the transcription factors NF-κB (step 2), p53 (step 3), and c-Jun (step 5), activation of the JNK kinase (step 4), mitochondrial depolarization (step 6), caspase-3 activation (step 7), and nuclei chromatin condensation/fragmentation (step 8). These findings may be explained by the following assumptions. H2O2 might indirectly activate NF-κB through phosphorylation of its inhibitor IκBα either by Syk (step 9, numbers in blue) or via SHIP-1 (step 10)/IKK complex pathway. H2O2 might also activate NF-κB through activation of the IKK complex by the MEKK1 protein (step 11). Once NF-κB is activated, it translocates into the nucleus and transcribes several antiapoptotic genes (step 12) and proapoptotic genes, amongst them the p53 (step 3). At this point, a vicious cycle is established. First, p53 transcribes proapoptotic genes such as Bax (step 13), contributing to the permeabilization of the outer mitochondrial membrane by antagonizing antiapoptotic proteins. Second, p53 induces prooxidant genes (e.g., p53-induced gene-3 (PIG3), proline oxidase (PO), step 14), which generate more H2O2 (step 1) and represses the transcription of antioxidant genes. H2O2 overproduction and further activation of NF-κB induce upregulation of proapoptotic genes (e.g., p53), which in turn amplify the initial H2O2-induced cell death signal (step 2–8). Mitochondrial damage allows the release of apoptogenic proteins (step 15) responsible for the formation of apoptosome and activation of caspase-3 protease. This protease in turn activates the endonucleases DFF40/CAD, by cutting the nuclease's inhibitor DFF45/ICAD. Finally, DFF40/CAD causes nuclear chromatin fragmentation, typical of apoptosis. Alternatively, ASK1 (step 16) and MEKK1 (step 11) phosphorylate MKK4/MAPK kinase (step 17). MEKK1 kinase also phosphorylates IKK. This last kinase phosphorylates JNK1/2/SAPK (step 4), which in turn phosphorylates c-Jun, also involved in death signaling. Noticeably, vitamin C (VC) and vitamin K3 (VK3) alone or in combination induce apoptosis in Jurkat and K562 cells by a similar mechanism as described. This mechanism might provide the basis for therapeutic design strategies in AD, PD, and cancer (leukemia).
